TMA17 (SGD:S000002268)
GO-CAM causal activity model. Organism: Saccharomyces cerevisiae S288C.

Annotated activities:
- TMA17 acts in proteasome regulatory particle assembly (input RPT6) [direct assay: PMID 25042801]
- TMA17 has protein-macromolecule adaptor activity; input RPT3 [direct assay: PMID 25042801]
- TMA17 has protein-macromolecule adaptor activity; input RPT6 [direct assay: PMID 25042801]
Other statements:
- TMA17 (located in cytoplasm) [high throughput direct assay: PMID 14562095]
- TMA17 (located in nucleus) [high throughput direct assay: PMID 14562095]